Filip1 mouse PMID:26655467
GO-CAM causal activity model. Organism: Mus musculus.
Gene products: Filip1

Activities:
1. activity of Filip1 [PMID 26655467]
   occurs in: corpus callosum [PMID 26655467]
   is causally upstream of or within neuron migration [PMID 26655467]

2. activity of Filip1 [PMID 26655467]
   occurs in: corpus callosum [PMID 26655467]
   is causally upstream of or within corpus callosum development [PMID 26655467]

3. activity of Filip1 [PMID 26655467]
   is causally upstream of or within cerebral cortex development [PMID 26655467]